Regulon: HrcA regulon
Species: Geobacter sp. M21
Database: RegPrecise 3
Biological process: Heat shock response
Effector: Heat shock
Regulator family: HrcA
Regulator locus tag: GM21_3576
Regulog: HrcA - Desulfuromonadales
Regulator type: Transcription factor
Regulation mode: repressor
Size: 7 genes in 3 operons
Method: comparative genomics reconstruction; positions are relative to the first gene's start codon

Regulated operons:
- hrcA-grpE-dnaK-dnaJ. Site: TTAGCACTCGAACTTTTTGAGTGCTAA at -47 (score 7.4). Genes: hrcA (GM21_3576): Heat shock response transcriptional regulator HrcA, HrcA family; grpE (GM21_3575): Heat shock protein GrpE; dnaK (GM21_3574): Chaperone protein DnaK; dnaJ (GM21_3573): Chaperone protein DnaJ.
- groS-groL. Site: TTAGCACTCAGCAGTTTTGAGTGCTAA at -78 (score 7.6). Genes: groS (GM21_0232): Heat shock protein 60 family co-chaperone GroES; groL (GM21_0233): Heat shock protein 60 family chaperone GroEL.
- rpoH. Site: TTAGCGCTCACATGGGCAGAGTGCTAA at -69 (score 6.8). Genes: rpoH (GM21_0586): Heat shock response RNA polymerase sigma factor RpoH (Sigma 32).
